ModelSEED model template for archaea, version 6. Each reaction is followed by the functional roles that bring it into a model.

Chorismate => Pyruvate + 4-Hydroxybenzoate (rxn00966; conditional)
  requires: Chorismate--pyruvate lyase (EC 4.1.3.40)
UDP-glucose + 4-Hydroxybenzoate <=> UDP + 4-(beta-D-Glucosyloxy)benzoate (rxn00967; conditional)
O2 + p-hydroxyphenylpyruvate => CO2 + Homogentisate (rxn01827; conditional)
  requires: 4-hydroxyphenylpyruvate dioxygenase (EC 1.13.11.27)
Homogentisate + Phytyl diphosphate => CO2 + PPi + 2-Methyl-6-phytylquinol (rxn07331; conditional)
S-Adenosyl-L-methionine + 2-Methyl-6-phytylquinol <=> S-Adenosyl-homocysteine + H+ + 2,3-Dimethyl-5-phytylquinol (rxn07332; conditional)
2,3-Dimethyl-5-phytylquinol <=> gamma-Tocopherol (rxn07333; conditional)
S-Adenosyl-L-methionine + gamma-Tocopherol <=> S-Adenosyl-homocysteine + H+ + Vitamin E (rxn05004; conditional)
NAD + HPL <=> NADH + H+ + p-hydroxyphenylpyruvate (rxn02392; conditional)
HPL <=> H2O + 4-Coumarate (rxn13400; conditional)
S-Adenosyl-L-methionine + 3-Hexaprenyl-4,5-dihydroxybenzoate <=> S-Adenosyl-homocysteine + H+ + 3-Hexaprenyl-4-hydroxy-5-methoxybenzoate (rxn03224; conditional)
H+ + 3-Hexaprenyl-4-hydroxy-5-methoxybenzoate => CO2 + 2-Hexaprenyl-6-methoxyphenol (rxn04680; gapfilling)
O2 + 2-Hexaprenyl-6-methoxyphenol => H2O + 2-Hexaprenyl-6-methoxy-1,4-benzoquinone (rxn03390; conditional)
S-Adenosyl-L-methionine + 2-Hexaprenyl-6-methoxy-1,4-benzoquinone <=> S-Adenosyl-homocysteine + H+ + 2-Hexaprenyl-3-methyl-6-methoxy-1,4-benzoquinone (rxn03391; conditional)
NADPH + O2 + 2-Hexaprenyl-3-methyl-6-methoxy-1,4-benzoquinone => H2O + NADP + 2-Hexaprenyl-3-methyl-5-hydroxy-6-methoxy-1,4-benzoquinone (rxn03392; conditional)
2 H+ + Succinylbenzoate <=> H2O + Spirodilactone (rxn03754; gapfilling)
ATP + CoA + Succinylbenzoate => PPi + AMP + H+ + Succinylbenzoyl-CoA (rxn02831; conditional)
  requires: O-succinylbenzoic acid--CoA ligase (EC 6.2.1.26)
H+ + Succinylbenzoyl-CoA => H2O + 1,4-Dihydroxy-2-naphthoyl-CoA (rxn05024; conditional)
  requires: Naphthoate synthase (EC 4.1.3.36)
H2O + 1,4-Dihydroxy-2-naphthoyl-CoA => CoA + H+ + 1-4-Dihydroxy-2-naphthoate (rxn05023; conditional)
  requires: Menaquinone biosynthesis related protein, putative DHNA-CoA thioesterase
1-4-Dihydroxy-2-naphthoate + Phytyl diphosphate => CO2 + PPi + 2 H+ + Demethylphylloquinone (rxn04673; conditional)
  requires: 1,4-dihydroxy-2-naphthoate octaprenyltransferase (EC 2.5.1.74)
S-Adenosyl-L-methionine + Demethylphylloquinone => S-Adenosyl-homocysteine + H+ + Vitamin K1 (rxn04674; conditional)
  requires: Ubiquinone/menaquinone biosynthesis methyltransferase UbiE (EC 2.1.1.-) OR 2-heptaprenyl-1,4-naphthoquinone methyltransferase (EC 2.1.1.163)
H2O + Oxidized dithiothreitol + Vitamin K1 <=> Dithiothreitol + Vitamin K1 oxide (rxn02509; conditional)
O2 + CO2 + Phytonadiol + Gla protein precursor => H2O + H+ + Vitamin K1 oxide + Gla protein (rxn12005; conditional)
H+ + Succinylbenzoyl-CoA => CoA + Spirodilactone (rxn03755; gapfilling)
S-Adenosyl-L-methionine + 3-Demethylubiquinone-9 <=> S-Adenosyl-homocysteine + Ubiquinone-9 (rxn05003; conditional)
CO2 + 2-Polyprenylphenol <=> H+ + 4-Hydroxy-3-polyprenylbenzoate (rxn11642; conditional)
2-Oxoglutarate + H+ + Isochorismate => CO2 + 2-Succinyl-5-enolpyruvyl-6-hydroxy-3-cyclohexene-1-carboxylate (rxn11702; conditional)
  requires: 2-succinyl-5-enolpyruvyl-6-hydroxy-3-cyclohexene-1-carboxylic-acid synthase (EC 2.2.1.9)
2-Succinyl-5-enolpyruvyl-6-hydroxy-3-cyclohexene-1-carboxylate => Pyruvate + SHCHC (rxn11703; conditional)
  requires: 2-succinyl-6-hydroxy-2,4-cyclohexadiene-1-carboxylate synthase (EC 4.2.99.20)
SHCHC => H2O + Succinylbenzoate (rxn02832; conditional)
  requires: O-succinylbenzoate synthase (EC 4.2.1.113)
Chorismate => H2O + 3-[(1-Carboxyvinyl)oxy]benzoate (rxn40410; conditional)
  requires: Chorismate dehydratase (EC 4.2.1.151)
H2O + S-Adenosyl-L-methionine + 3-[(1-Carboxyvinyl)oxy]benzoate => L-Methionine + H+ + H2CO3 + 6-amino-6-deoxyfutalosine (rxn40411; conditional)
  requires: Aminodeoxyfutalosine synthase (EC 2.5.1.120)
H2O + 6-amino-6-deoxyfutalosine + H+ <=> Adenine + Dehypoxanthine futalosine (rxn22791; conditional)
  requires: Aminodeoxyfutalosine nucleosidase (EC 3.2.2.30)
S-Adenosyl-L-methionine + Dehypoxanthine futalosine => L-Methionine + 2 H+ + 5'-Deoxyadenosine + Cyclic de-hypoxanthine futalosine (rxn39912; conditional)
  requires: Cyclic dehypoxanthine futalosine synthase (EC 1.21.98.1)
H+ + 3-Octaprenyl-4-hydroxybenzoate => CO2 + 2-Octaprenylphenol (rxn03393; conditional)
  requires: 3-polyprenyl-4-hydroxybenzoate carboxy-lyase (EC 4.1.1.-) OR 3-polyprenyl-4-hydroxybenzoate carboxy-lyase UbiX (EC 4.1.1.-) OR 3-polyprenyl-4-hydroxybenzoate carboxy-lyase (EC 4.1.1.98)
NADPH + O2 + H+ + 2-Octaprenylphenol => H2O + NADP + 2-Octaprenyl-6-hydroxyphenol (rxn03394; conditional)
  requires: Ubiquinone biosynthesis monooxygenase UbiB OR 2-polyprenylphenol hydroxylase
S-Adenosyl-L-methionine + 2-Octaprenyl-6-hydroxyphenol <=> S-Adenosyl-homocysteine + H+ + 2-Octaprenyl-6-methoxyphenol (rxn03395; conditional)
  requires: 3-demethylubiquinol 3-O-methyltransferase (EC 2.1.1.64) OR 2-polyprenyl-6-hydroxyphenyl methylase (ec 2.1.1.222)
NADPH + O2 + 2-Octaprenyl-6-methoxyphenol => H2O + NADP + H+ + 2-Octaprenyl-6-methoxy-1,4-benzoquinone (rxn03396; conditional)
  requires: 2-polyprenyl-6-methoxyphenol hydroxylase
S-Adenosyl-L-methionine + 2-Octaprenyl-6-methoxy-1,4-benzoquinone => S-Adenosyl-homocysteine + H+ + 2-Octaprenyl-3-methyl-6-methoxy-1,4-benzoquinone (rxn03397; conditional)
  requires: Ubiquinone/menaquinone biosynthesis methyltransferase UbiE (EC 2.1.1.-) OR demethylmenaquinone methyltransferase (EC 2.1.1.163)
NADPH + O2 + H+ + 2-Octaprenyl-3-methyl-6-methoxy-1,4-benzoquinone => H2O + NADP + 2-Octaprenyl-3-methyl-5-hydroxy-6-methoxy-1,4-benzoquinone (rxn04139; conditional)
  requires: 2-octaprenyl-3-methyl-6-methoxy-1,4-benzoquinol hydroxylase (EC 1.14.13.-) OR 2-polyprenyl-3-methyl-6-methoxy-1,4-benzoquinol hydroxylase
S-Adenosyl-L-methionine + 2-Octaprenyl-3-methyl-5-hydroxy-6-methoxy-1,4-benzoquinone <=> S-Adenosyl-homocysteine + H+ + Ubiquinone-8 (rxn11946; conditional)
  requires: 3-demethylubiquinol 3-O-methyltransferase (EC 2.1.1.64)
4-Hydroxybenzoate + Farnesylfarnesylgeraniol => PPi + H+ + 3-Octaprenyl-4-hydroxybenzoate (rxn03893; conditional)
  requires: 4-hydroxybenzoate polyprenyltransferase (EC 2.5.1.39)
4-Hydroxybenzoate + all-trans-Hexaprenyl diphosphate => PPi + H+ + 3-Hexaprenyl-4-hydroxybenzoate (rxn03894; conditional)
4-Hydroxybenzoate + Solanesyl diphosphate => PPi + H+ + Nonaprenyl-4-hydroxybenzoate (rxn05034; conditional)
  requires: 4-hydroxybenzoate polyprenyltransferase (EC 2.5.1.39)
2-Methyl-6-phytylquinol <=> delta-Tocopherol (rxn07334; conditional)
S-Adenosyl-L-methionine + delta-Tocopherol <=> S-Adenosyl-homocysteine + H+ + beta-Tocopherol (rxn07335; conditional)
H2O + Futalosine <=> HYXN + Dehypoxanthine futalosine (rxn14263; conditional)
  requires: futalosine hydrolase (EC 3.2.2.26)
H2O + 2 H+ + 6-amino-6-deoxyfutalosine <=> NH3 + Futalosine (rxn40436; conditional)
  requires: Aminodeoxyfutalosine deaminase (EC 3.5.4.40)

These steps belong to the pathway Ubiquinone and other terpenoid-quinone biosynthesis.